Text mining of the figure suggests these Homo sapiens genes: DES, GALC, CERS1, CERS2, CERS3, CERS6, CERS5, CERS4, SMS

Caption: Ceramide metabolism. Ceramide is the centerpiece of the sphingolipid metabolism and can be synthetized by different pathways. The condensation of serine and palmitoyl-CoA initiates the de novo synthesis pathway (blue box). Ceramide can be generated through the hydrolysis of sphingomyelin by the action of SMases (green box) or by hydrolysis of other complex sphingolipids (glucosylceramide and galactosylceramide) (yellow box). Different SMases have been identified according to their cation dependence and pH optima of action. Ceramide can be hydrolyzed to sphingosine and then reacylated back to ceramide in the salvage pathway (orange box). Both the de novo synthesis and the salvage pathways involve the action of CerS; six different CerSs have been described, each of them has preference for specific acyl chain length and, therefore, they synthetize a subset of ceramides. Dihydroceramide desaturase (DES); ceramidase (CDase); sphingomyelin synthase (SMS); glucosylceramide synthase (GCS); glucosylceramidase (GCase); ceramide galactosyltransferase (CGT); galactosylceramidase (GalC).
Paper: Advances in determining signaling mechanisms of ceramide and role in disease. Jeffrey L. Stith, et al. J Lipid Res. 2019 May;60(5):913-918. PMC6495170, F2
Pathway figure: Ceramide metabolism
